Pathway figure: Biosynthetic pathway of bacteriophages deoxyuridine‐substituted DNA
Paper: Distinct Phage‐Encoded Enzymes for Substitution of Deoxythymidine by Deoxyuridine in Phage Genomes. Yating Li, et al. Adv Sci (Weinh). 2025 Dec;12(46). PMC12697855, F1

Caption: The biosynthetic pathway of bacteriophages deoxyuridine‐substituted DNA. The Bacillus phage PBS1 and Yersiniophage PhiR1‐39 dU‐DNA biosynthetic enzymes characterized here are highlighted in boldface. The previously proposed activities of Roseophage DSS3_VP1 putative dCMP deaminase (Uniprot: A0A7S5FQC0) and dTTP phosphatase (A0A7S5FQB6) are labeled in gray, while their revised experimentally determined activities are highlighted in boldface. The genes and enzymes identified and characterized in this study are Dcd (dCTP deaminase), Dtm (dTMP phosphatase), and Dtt (dTTP pyrophosphatase)
